Transport Outer Membrane in Escherichia coli O157:H7 str. Sakai
Subsystem of iECs_1301, a genome-scale metabolic model of Escherichia coli O157:H7 str. Sakai. It holds 1 reaction and 5 genes.

1. Salmochelin S4 Fe III transport via ton system extracellular (SALCHS4FEtonex)
   H+ [periplasm] + Salmochelin-S4-Fe-III [extracellular space] => H+ [cytosol] + Salmochelin-S4-Fe-III [periplasm]
   Genes: (ECs0623 or ECs3047) and (ECs1752 and ECs3889 and ECs3890)